telithromycin
organism not stated, Comparative Toxicogenomics Database, MeSH C106791

Telithromycin results in decreased activity of protein:
- CYP2D6 (PMID 19755414)
- CYP3A4 (PMID 16556082)
